Organism: Homo sapiens
Category: Metabolite Pathway / Metabolic

Summary
Phosphatidylethanolamines (PE) are a class of phospholipids that incorporate a phosphoric acid headgroup into a diacylglycerol backbone. They are the second most abundant phospholipid in eukaryotic cell membranes, and contrary to phosphatidylcholine, it is concentrated with phosphatidylserine in the cell membrane's inner leaflet. In Homo sapiens, there exist two phosphatidylethanolamine biosynthesis pathways. In the visualization, all enzymes that are dark green in colour are membrane-localized. The first pathway synthesizes phosphatidylethanolamine from ethanolamine via the Kennedy pathway. First, the cytosol-localized enzyme choline/ethanolamine kinase catalyzes the conversion of choline into phosphocholine. Second, choline-phosphate cytidylyltransferase, localized to the endoplasmic reticulum membrane, catalyzes the conversion of phosphocholine to CDP-choline. Last, choline/ethanolaminephosphotransferase catalyzes phosphatidylcholine biosynthesis from CDP-choline. It requires either magnesium or manganese ions as cofactors. Phosphatidylethanolamine is also synthesized from phosphatidylserine at the mitochondrial inner membrane by phosphatidylserine decarboxylase. Phosphatidylserine, itself, is synthesized using a base-exchange reaction with phosphatidylcholine. This reaction is catalyzed by phosphatidylserine synthase which is located in the endoplasmic reticulum membrane.

Proteins
Phosphatidylserine synthase 1 (PTDSS1, P48651); Phosphatidylserine decarboxylase proenzyme (PISD, Q9UG56); Ethanolamine-phosphate cytidylyltransferase (PCYT2, Q99447); Choline/ethanolaminephosphotransferase 1 (CEPT1, Q9Y6K0); Choline kinase alpha (CHKA, P35790)

Metabolites
Adenosine diphosphate; Adenosine triphosphate; CDP-Ethanolamine; Carbon dioxide; Choline; Cytidine monophosphate; Cytidine triphosphate; DG(11M3/11D3/0:0); Ethanolamine; Hydrogen Ion; L-Serine; O-Phosphoethanolamine; PC(11M3/11D3); PE(11M3/11D3); PS(11M3/11D3); Pyrophosphate

Reactions
1. L-Serine + PC(11M3/11D3) => Choline + PS(11M3/11D3); enzyme: Phosphatidylserine synthase 1 (PTDSS1); EC 2.7.8.-
2. PS(11M3/11D3) => PE(11M3/11D3) + Carbon dioxide; enzyme: Phosphatidylserine decarboxylase proenzyme (PISD)
3. Ethanolamine + Adenosine triphosphate => Adenosine diphosphate + Hydrogen Ion + O-Phosphoethanolamine; enzyme: Choline kinase alpha (CHKA); EC 2.7.1.82
4. Cytidine triphosphate + O-Phosphoethanolamine => CDP-Ethanolamine + Pyrophosphate; enzyme: Ethanolamine-phosphate cytidylyltransferase (PCYT2); EC 2.7.7.14
5. CDP-Ethanolamine + DG(11M3/11D3/0:0) => Cytidine monophosphate + PE(11M3/11D3); enzyme: Choline/ethanolaminephosphotransferase 1 (CEPT1)

Linked pathways
Phosphatidylcholine Biosynthesis via PC(11M3/11D3)

References
PMID 22791820, PMID 10893425, PMID 19915674, PMID 1618328, PMID 16554811, PMID 15489334, PMID 9083101, PMID 14702039

Pathway: Phosphatidylethanolamine Biosynthesis PE(11M3/11D3) (SMP0030367, PW031249)